Pentose Phosphate Pathway in Shigella flexneri 5 str. 8401
Subsystem of iSFV_1184, a genome-scale metabolic model of Shigella flexneri 5 str. 8401. It holds 12 reactions and 12 genes.

reaction | equation | compartment | EC | gene rule | PMID
Glucose 6-phosphate dehydrogenase | D-Glucose 6-phosphate + Nicotinamide adenine dinucleotide phosphate <=> 6-phospho-D-glucono-1,5-lactone + H+ + Nicotinamide adenine dinucleotide phosphate - reduced | cytosol | 1.1.1.363, 1.1.1.49 | zwf [SFV_1854] | -
6-phosphogluconolactonase | 6-phospho-D-glucono-1,5-lactone + H2O => 6-Phospho-D-gluconate + H+ | cytosol | 3.1.1.31 | ybhE [SFV_0750] | -
6-phosphogluconate dehydratase | 6-Phospho-D-gluconate => 2-Dehydro-3-deoxy-D-gluconate 6-phosphate + H2O | cytosol | 4.2.1.12 | edd [SFV_1853] | -
2-dehydro-3-deoxy-phosphogluconate aldolase | 2-Dehydro-3-deoxy-D-gluconate 6-phosphate => Glyceraldehyde 3-phosphate + Pyruvate | cytosol | 4.1.2.14, 4.1.2.55 | eda [SFV_1852] | -
Transaldolase | Glyceraldehyde 3-phosphate + Sedoheptulose 7-phosphate <=> D-Erythrose 4-phosphate + D-Fructose 6-phosphate | cytosol | 2.2.1.2 | talA [SFV_2508] or talB [SFV_0007] | -
Sedoheptulose 1,7-bisphosphate D-glyceraldehyde-3-phosphate-lyase | Sedoheptulose 1,7-bisphosphate <=> Dihydroxyacetone phosphate + D-Erythrose 4-phosphate | cytosol | 4.1.2.13 | fba [SFV_2971] | -
Transketolase | D-Erythrose 4-phosphate + D-Xylulose 5-phosphate <=> D-Fructose 6-phosphate + Glyceraldehyde 3-phosphate | cytosol | 2.2.1.1 | tktB [SFV_2509] | -
Transketolase | Alpha-D-Ribose 5-phosphate + D-Xylulose 5-phosphate <=> Glyceraldehyde 3-phosphate + Sedoheptulose 7-phosphate | cytosol | 2.2.1.1 | tktB [SFV_2509] | -
Phosphofructokinase (s7p) | ATP + Sedoheptulose 7-phosphate => ADP + H+ + Sedoheptulose 1,7-bisphosphate | cytosol | 2.7.1.11 | pfkA [SFV_3578] | -
Phosphogluconate dehydrogenase | 6-Phospho-D-gluconate + Nicotinamide adenine dinucleotide phosphate => CO2 + Nicotinamide adenine dinucleotide phosphate - reduced + D-Ribulose 5-phosphate | cytosol | 1.1.1.44, 1.1.1.351 | gnd [SFV_2089] | -
Ribulose 5-phosphate 3-epimerase | D-Ribulose 5-phosphate <=> D-Xylulose 5-phosphate | cytosol | 5.1.3.1 | rpe [SFV_3391] | -
Ribose-5-phosphate isomerase | Alpha-D-Ribose 5-phosphate <=> D-Ribulose 5-phosphate | cytosol | 5.3.1.6 | rpiA [SFV_2961] | -